Organism: Homo sapiens

Regulation collected from pathway and interaction resources:
1. Binding partners, no direction known: NOTCH2NLA [HuRI, IntAct; PMID 25416956, 31515488]

Intercellular roles and location: intracellular

Target: CCER1
Identifier: Q8TC90
Protein name: Coiled-coil domain-containing glutamate-rich protein 1